Category: Solute carrier family 54, mitochondrial pyruvate carriers
Organism: Homo sapiens
Source: HGNC, mainclass

Members (3):
MPC1, MPC1L, MPC2